MNXR178860: TRANS-RXNAVI-26524.ce.brachyexp.CPD-11611_CPD-11611

Reaction: PMF (MNXM01) [side 1] + beta-L-mannose (MNXM44134) [side 1] = PMF (MNXM01) [side 2] + beta-L-mannose (MNXM44134) [side 2]
Mass and charge balanced. Transport between compartments.
Compounds:
- PMF (MNXM01; mnx:PMF), H, charge 1, SMILES [H+]
- beta-L-mannose (MNXM44134; chebi:37679), C6H12O6, charge 0, SMILES OC[C@@H]1O[C@H](O)[C@H](O)[C@H](O)[C@H]1O

The same reaction in each source database:
- ModelSEED rxn29573 (TRANS-RXNAVI-26524.ce.brachyexp.CPD-11611_CPD-11611): H+ [outside] + beta-L-mannose [outside] = H+ [inside] + beta-L-mannose [inside]
